ZHX2 (zinc fingers and homeoboxes 2)
Signalling relations curated in SPIKE. Organism: Homo sapiens.

Interacts with: CSN3 (Y2H) [PMID 12620389]; NUDT14 (Y2H) [PMID 12620389]; TIMM50 (Y2H) [PMID 12620389]; HSP90AB1 (IP) [PMID 16330544]; MAP2K2 (Y2H) [PMID 11909642]; YWHAH [PMID 17979178]; RRAS2 (Y2H) [PMID 12620389]; EFEMP1 (Y2H) [PMID 12620389]; CCT3 (Y2H) [PMID 12620389]; PAK2 [PMID 16837009]; ZHX3 (IP) [PMID 16713569]; BRAF (IP) [PMID 20141835]; RAP1A [PMID 7791872]; INTS10 (Y2H) [PMID 12620389]; RASSF7 (Y2H) [PMID 8670882]; ATXN1 (IP) [PMID 16713569]; PBK (Y2H) [PMID 12620389]; MAP2K1 [PMID 17979178]; PKM (Y2H) [PMID 12620389]; HSPA5 (IP) [PMID 18064632]